A compound

Properties
* Formula: C17H26N2O
* Exact mass: 274.2045
* Mol weight: 274.40

Name of this compound: Ropivacaine
KEGG compound C07532

Comment
* Same as: D08490

Cross-references
* CAS: 84057-95-4
* PubChem: 9735
* NIKKAJI: J33.095G
